Isopentenyl diphosphate biosynthesis via DXP pathway in Catharanthus roseus (Madagascar periwinkle) (Vinca rosea)

Class: Isoprenoid biosynthesis

Sub-pathway: isopentenyl diphosphate from 1-deoxy-D-xylulose 5-phosphate
Step 4 of 6: 2-C-methyl-D-erythritol 2,4-cyclodiphosphate synthase, chloroplastic, gene ISPF, UniProt Q9M4W3, EC 4.6.1.12
  4-CDP-2-C-methyl-D-erythritol 2-phosphate = 2-C-methyl-D-erythritol 2,4-cyclic diphosphate + CMP [RHEA:23864]
  Cofactors: a divalent metal cation
  Location: Plastid, chloroplast stroma
  Function: Converts 4-diphosphocytidyl-2C-methyl-D-erythritol 2-phosphate into 2C-methyl-D-erythritol 2,4-cyclodiphosphate and CMP.
  Evidence for the pathway: curator inference
